P2X4R-p38 MAPK is a core signaling pathway through which spinal microglia and peripheral macrophages contribute to neuropathic pain and inflammatory pain
P2X4 purinoceptor signaling in chronic pain. Tuan Trang, et al. Purinergic Signal. 2012 Sep;8(3):621-628. PMC3360095, Fig. 1

P2X4R-p38 MAPK is a core signaling pathway through which spinal microglia and peripheral macrophages contribute to neuropathic pain and inflammatory pain. a Following injury to a peripheral nerve, expression of P2X4R is upregulated in microglia that reside in the spinal dorsal horn. Several factors have recently been implicated in the upregulation of microglial P2X4R: the fibronectin-Lyn kinase signaling cascade, cytokine IFN-γ, tryptase released from mast cells, and the chemokine CCL21. Influx of Ca2+ through ATP stimulated P2X4R activates p38-MAPK and drives the synthesis and SNARE-dependent release of BDNF. Acting on its cognate receptor, trkB, BDNF released from microglia signals to dorsal horn lamina I neurons to downregulate the K+-Cl− cotransporter KCC2, resulting in aberrant nociceptive output that underlies pain hypersensitivity characterized by hyperalgesia, allodynia, and spontaneous pain. b Like microglia, peripheral macrophages constitutively express P2X4R. Inflammatory challenges that activate P2X4R on macrophages trigger Ca2+ influx and p38 MAPK phosphorylation. In macrophages, the P2X4R-p38 MAPK pathway is a signaling hub that activates cytosolic PLA2 which liberates arachidonic acid (AA) resulting in a cyclooxygenase (COX) dependent synthesis and release of prostaglandin E2 (PGE2), a key substrate that sensitizes primary sensory neurons and leads to hyperexcitability of peripheral nociceptive pathways that is a hallmark of inflammatory pain

Text mining of the figure suggests these Homo sapiens genes: CCL21, SNAR-E, BDNF, MT-CO1
